Pathway: pentose phosphate pathway
Organism: Porphyromonas gingivalis (strain ATCC 33277 / DSM 20709 / CIP 103683 / JCM 12257 / NCTC 11834 / 2561)

Class: Carbohydrate degradation

Sub-pathway: D-glyceraldehyde 3-phosphate and beta-D-fructose 6-phosphate from D-ribose 5-phosphate and D-xylulose 5-phosphate (non-oxidative stage)
Step 2 of 3: Transaldolase, gene tal (PGN_0333), UniProt B2RHK7, EC 2.2.1.2
  D-sedoheptulose 7-phosphate + D-glyceraldehyde 3-phosphate = D-erythrose 4-phosphate + beta-D-fructose 6-phosphate [RHEA:17053]
  Location: Cytoplasm
  Function: Transaldolase involved in the non-oxidative phase in the pentose phosphate pathway. Catalyzes the reversible conversion of sedoheptulose-7-phosphate and D-glyceraldehyde 3-phosphate into erythrose-4-phosphate and beta-D-fructose 6-phosphate. Transaldolase is important for the balance of metabolites in the pentose-phosphate pathway.
  Evidence for the pathway: by sequence model
